One subsystem of iAM_Pv461, a genome-scale metabolic model of Plasmodium vivax Sal-1: 117 reactions and 35 genes.
The model file names no subsystems; reactions are grouped by the subsystem or pathway that their identifiers have in BiGG, VMH, KEGG or MetaCyc, so a group may be only a fragment of its pathway.

1. Dolichol(11subunits)-phosphatemannoseflippase
   Dolichylphosphate(11subunits)D-mannose [cytosol] => Dolichylphosphate(11subunits)D-mannose [endoplasmic reticulum]

2. Dolichol(12subunits)-phosphatemannoseflippase
   Dolichylphosphate(12subunits)D-mannose [cytosol] => Dolichylphosphate(12subunits)D-mannose [endoplasmic reticulum]

3. Dolichol11phosphateendoplasmicreticulartransport
   Dolichol(11subunits)phosphate [cytosol] <=> Dolichol(11subunits)phosphate [endoplasmic reticulum]

4. Dolichol12phosphateendoplasmicreticulartransport
   Dolichol(12subunits)phosphate [cytosol] <=> Dolichol(12subunits)phosphate [endoplasmic reticulum]

5. Dephospho-CoAtransport,apicoplast
   Dephospho-CoA [chloroplast] <=> Dephospho-CoA [cytosol]

6. Ethanolaminephosphatetransport,golgi
   Ethanolamine phosphate [golgi apparatus] <=> Ethanolamine phosphate [cytosol]

7. Folate transport via proton simport
   Folate [extracellular space] + H+ [extracellular space] <=> Folate [cytosol] + H+ [cytosol]
   Genes: PVX_088920 or PVX_091455

8. Formate transport in via proton symport
   Formate [extracellular space] + H+ [extracellular space] <=> Formate [cytosol] + H+ [cytosol]
   Genes: PVX_095405

9. Glucosaminyl-acylphosphatidylinositolERflippase(C18:0,C18:1,C16:0)
   Glucosaminyl-acylphosphatidyl inositol(plasmodium,C18:0,C18:1,inositol-C16:0) [cytosol] => Glucosaminyl-acylphosphatidyl inositol(plasmodium,C18:0,C18:1,inositol-C16:0) [endoplasmic reticulum]

10. L-glutamatetransport via diffusion
   L-Glutamate [cytosol] <=> L-Glutamate [extracellular space]
   Genes: PVX_114575 or PVX_084455 or PVX_100515 or PVX_003935 or PVX_080470 or PVX_092230

11. XOLESte
   (chole)sterol ester [cytosol] => (chole)sterol ester [extracellular space]

12. L-glutamatetransport,apicoplast
   L-Glutamate [cytosol] <=> L-Glutamate [chloroplast]

13. Glyceroltransport
   Glycerol [cytosol] <=> Glycerol [chloroplast]

14. Glycinetransport viafacilitateddiffusion
   Glycine [chloroplast] <=> Glycine [cytosol]

15. Glutathionetransport,mitochondrial
   Reduced glutathione [cytosol] <=> Reduced glutathione [mitochondria]

16. Magnesium transport in/out via permease (no H+)
   Magnesium [cytosol] <=> Magnesium [extracellular space]
   Genes: PVX_085155 or PVX_091650 or PVX_122050

17. Menaquinone-4 transport,mitochondrial
   Menaquinone4 [cytosol] <=> Menaquinone4 [mitochondria]

18. Sodium proton antiporter(H:NAis0.5)
   H+ [extracellular space] + 2 Sodium [cytosol] => H+ [cytosol] + 2 Sodium [extracellular space]
   Genes: PVX_122015

19. Pyrophosphate energized proton pump, EC 3.6.1.1
   H2O [cytosol] + Diphosphate [cytosol] => H+ [extracellular space] + 2 Phosphate [cytosol]
   Genes: PVX_100710 or PVX_100710

20. Inorganic diphosphatase(oneprotontranslocation)
   H2O [cytosol] + Diphosphate [cytosol] => H+ [lysosome] + 2 Phosphate [cytosol]
   Genes: PVX_100710 or PVX_117625

21. Orotate mitochondiral transport
   Orotate [cytosol] <=> Orotate [mitochondria]
   Genes: PVX_084940

22. Pcholpf160160tg
   Phosphatidyl choline(plasmodium,C16:0,C16:0) [cytosol] <=> Phosphatidyl choline(plasmodium,C16:0,C16:0) [golgi apparatus]

23. Pcholpf160181tg
   Phosphatidyl choline(plasmodium,C16:0,C18:1) [cytosol] <=> Phosphatidyl choline(plasmodium,C16:0,C18:1) [golgi apparatus]

24. Pcholpf160182tg
   Phosphatidyl choline(plasmodium,C16:0,C18:2) [cytosol] <=> Phosphatidyl choline(plasmodium,C16:0,C18:2) [golgi apparatus]

25. Pcholpf181181tg
   Phosphatidyl choline(plasmodium,C18:1,C18:1) [cytosol] <=> Phosphatidyl choline(plasmodium,C18:1,C18:1) [golgi apparatus]

26. Pcholpf181182tg
   Phosphatidyl choline(plasmodium,C18:1,C18:2) [cytosol] <=> Phosphatidyl choline(plasmodium,C18:1,C18:2) [golgi apparatus]

27. Pcholpf182182tg
   Phosphatidyl choline(plasmodium,C18:2,C18:2) [cytosol] <=> Phosphatidyl choline(plasmodium,C18:2,C18:2) [golgi apparatus]

28. Dagpf160180tg
   Diacylglycerol(plasmodium,C16:0,C18:0) [cytosol] <=> Diacylglycerol(plasmodium,C16:0,C18:0) [golgi apparatus]

29. Dagpf160204tg
   Diacylglycerol(plasmodium,C16:0,C20:4) [cytosol] <=> Diacylglycerol(plasmodium,C16:0,C20:4) [golgi apparatus]

30. Dagpf180160tg
   Diacylglycerol(plasmodium,C18:0,C16:0) [cytosol] <=> Diacylglycerol(plasmodium,C18:0,C16:0) [golgi apparatus]

31. Dagpf180180tg
   Diacylglycerol(plasmodium,C18:0,C18:0) [cytosol] <=> Diacylglycerol(plasmodium,C18:0,C18:0) [golgi apparatus]

32. Dagpf180181tg
   Diacylglycerol(plasmodium,C18:0,C18:1) [cytosol] <=> Diacylglycerol(plasmodium,C18:0,C18:1) [golgi apparatus]

33. Dagpf180182tg
   Diacylglycerol(plasmodium,C18:0,C18:2) [cytosol] <=> Diacylglycerol(plasmodium,C18:0,C18:2) [golgi apparatus]

34. Dagpf180204tg
   Diacylglycerol(plasmodium,C18:0,C20:4) [cytosol] <=> Diacylglycerol(plasmodium,C18:0,C20:4) [golgi apparatus]

35. Dagpf181160tg
   Diacylglycerol(plasmodium,C18:1,C16:0) [cytosol] <=> Diacylglycerol(plasmodium,C18:1,C16:0) [golgi apparatus]

36. Dagpf181180tg
   Diacylglycerol(plasmodium,C18:1,C18:0) [cytosol] <=> Diacylglycerol(plasmodium,C18:1,C18:0) [golgi apparatus]

37. Dagpf181204tg
   Diacylglycerol(plasmodium,C18:1,C20:4) [cytosol] <=> Diacylglycerol(plasmodium,C18:1,C20:4) [golgi apparatus]

38. Dagpf182160tg
   Diacylglycerol(plasmodium,C18:2,C16:0) [cytosol] <=> Diacylglycerol(plasmodium,C18:2,C16:0) [golgi apparatus]

39. Dagpf182180tg
   Diacylglycerol(plasmodium,C18:2,C18:0) [cytosol] <=> Diacylglycerol(plasmodium,C18:2,C18:0) [golgi apparatus]

40. Dagpf182181tg
   Diacylglycerol(plasmodium,C18:2,C18:1) [cytosol] <=> Diacylglycerol(plasmodium,C18:2,C18:1) [golgi apparatus]

41. Dagpf182204tg
   Diacylglycerol(plasmodium,C18:2,C20:4) [cytosol] <=> Diacylglycerol(plasmodium,C18:2,C20:4) [golgi apparatus]

42. Dagpf204160tg
   Diacylglycerol(plasmodium,C20:4,C16:0) [cytosol] <=> Diacylglycerol(plasmodium,C20:4,C16:0) [golgi apparatus]

43. Dagpf181181r
   Diacylglycerol(plasmodium,C18:1,C18:1) [endoplasmic reticulum] <=> Diacylglycerol(plasmodium,C18:1,C18:1) [cytosol]

44. Dagpf181181tg
   Diacylglycerol(plasmodium,C18:1,C18:1) [cytosol] <=> Diacylglycerol(plasmodium,C18:1,C18:1) [golgi apparatus]

45. Dagpf181182r
   Diacylglycerol(plasmodium,C18:1,C18:2) [endoplasmic reticulum] <=> Diacylglycerol(plasmodium,C18:1,C18:2) [cytosol]

46. Dagpf181182tg
   Diacylglycerol(plasmodium,C18:1,C18:2) [cytosol] <=> Diacylglycerol(plasmodium,C18:1,C18:2) [golgi apparatus]

47. Dagpf182182r
   Diacylglycerol(plasmodium,C18:2,C18:2) [endoplasmic reticulum] <=> Diacylglycerol(plasmodium,C18:2,C18:2) [cytosol]

48. Dagpf182182tg
   Diacylglycerol(plasmodium,C18:2,C18:2) [cytosol] <=> Diacylglycerol(plasmodium,C18:2,C18:2) [golgi apparatus]

49. Dagpf160160r
   Diacylglycerol(plasmodium,C16:0,C16:0) [endoplasmic reticulum] <=> Diacylglycerol(plasmodium,C16:0,C16:0) [cytosol]

50. Dagpf160160tg
   Diacylglycerol(plasmodium,C16:0,C16:0) [cytosol] <=> Diacylglycerol(plasmodium,C16:0,C16:0) [golgi apparatus]

51. Phosphatidyl glycerol(plasmodium)transport
   Phosphatidyl glycerol(plasmodium) [cytosol] <=> Phosphatidyl glycerol(plasmodium) [mitochondria]

52. Lipecolic acid transport hypothetical
   L-pipecolic acid; piperidine-2-carboxylic acid [extracellular space] <=> L-pipecolic acid; piperidine-2-carboxylic acid [cytosol]

53. Pcholpf160160tg
   Phosphatidyl choline(plasmodium,C16:0,C18:0) [cytosol] <=> Phosphatidyl choline(plasmodium,C16:0,C18:0) [golgi apparatus]

54. Nitrite transport in via proton symport, reversible
   H+ [extracellular space] + Nitrite [extracellular space] <=> H+ [cytosol] + Nitrite [cytosol]
   Genes: PVX_095405

55. NO2tmt
   Nitrite [mitochondria] <=> Nitrite [cytosol]

56. Nitrate transport in via proton symport
   H+ [extracellular space] + Nitrate [extracellular space] <=> H+ [cytosol] + Nitrate [cytosol]
   Genes: PVX_095405

57. NO3tmt
   Nitrate [mitochondria] <=> Nitrate [cytosol]

58. Ceramide transport protein(plasmodium)
   N-(hexadecanoyl)-sphing-4-enine [golgi apparatus] <=> N-(hexadecanoyl)-sphing-4-enine [cytosol]

59. Alpha-ketoglutarate transport(cytosol/apicoplast)
   2-Oxoglutarate [cytosol] <=> 2-Oxoglutarate [chloroplast]

60. Alpha-ketoglutarate transport(cytosol/mitochondria)
   2-Oxoglutarate [cytosol] <=> 2-Oxoglutarate [mitochondria]
   Genes: PVX_089165

61. ADP/ATP transporter
   ADP [extracellular space] + ATP [cytosol] <=> ADP [cytosol] + ATP [extracellular space]
   Genes: PVX_094435 or (PVX_110895 or PVX_250300)

62. ATP transporter,apicoplast
   ATP [cytosol] <=> ATP [chloroplast]

63. Calciumtransportin/outvia proton antiporter(mitochondrial)
   Calcium [mitochondria] + H+ [cytosol] <=> Calcium [cytosol] + H+ [mitochondria]
   Genes: PVX_113340

64. Calcium efflux  via ABC system, EC 3.6.3.8
   ATP [cytosol] + Calcium [cytosol] + H2O [cytosol] => ADP [cytosol] + Calcium [extracellular space] + H+ [cytosol] + Phosphate [cytosol]
   Genes: PVX_081455 or PVX_084625

65. Calcium transport inout via proton antiporter
   Calcium [cytosol] + H+ [extracellular space] <=> Calcium [extracellular space] + H+ [cytosol]
   Genes: PVX_113340

66. Citrate/fumaratetransporter
   Citrate [mitochondria] + Fumarate [cytosol] <=> Citrate [cytosol] + Fumarate [mitochondria]
   Genes: PVX_123820

67. Cobalt (Co+2) transport via diffusion (extracellular to cytoplasm)
   Co2+ [cytosol] <=> Co2+ [extracellular space]
   Genes: PVX_085155 or PVX_091650

68. Ubiquinol-8cytochromecreductase,ComplexIII
   2 Ferricytochrome c [mitochondria] + 2 H+ [mitochondria] + Menaquinol4 [mitochondria] => 2 Ferrocytochrome C [mitochondria] + 4 H+ [cytosol] + Menaquinone4 [mitochondria]
   Genes: PVX_080095 and PVX_085190 and PVX_087035 and PVX_094835 and PVX_117325 and PVX_118520

69. Ubiquinol-8cytochromecreductase,ComplexIII
   2 Ferricytochrome c [mitochondria] + 2 H+ [mitochondria] + Ubiquinol-8 [mitochondria] => 2 Ferrocytochrome C [mitochondria] + 4 H+ [cytosol] + Ubiquinone-8 [mitochondria]
   Genes: PVX_080095 and PVX_085190 and PVX_087035 and PVX_094835 and PVX_117325 and PVX_118520

70. D-lactatetransport,apicoplast
   D-Lactate [chloroplast] <=> D-Lactate [cytosol]

71. Dihydroxyacetone transport via facilitated diffusion
   Dihydroxyacetone [extracellular space] <=> Dihydroxyacetone [cytosol]
   Genes: PVX_092245

72. (S)-Dihydrooroatemitochondiraltransport
   (S)-Dihydroorotate [cytosol] <=> (S)-Dihydroorotate [mitochondria]
   Genes: PVX_084940

73. Dihydropteroatetransport via protonsymport
   Dihydropteroate [extracellular space] + H+ [extracellular space] <=> Dihydropteroate [cytosol] + H+ [cytosol]
   Genes: PVX_088920 or PVX_091455

74. Bicarbonateapicoplasttransport via diffusion
   Bicarbonate [cytosol] <=> Bicarbonate [chloroplast]

75. Hemoglobintransport,lysosome
   Hemoglobin [extracellular space] => Hemoglobin [lysosome]

76. H transporter,by diffusiontoapicoplast
   H+ [cytosol] <=> H+ [chloroplast]

77. Potassium transport via uniport (facilitated diffusion)
   Potassium [extracellular space] <=> Potassium [cytosol]
   Genes: PVX_117190

78. Lipoate transport
   Lipoate [extracellular space] <=> Lipoate [cytosol]

79. Lipoate transport(mitochondrial)
   Lipoate [cytosol] <=> Lipoate [mitochondria]

80. Nickel transport in/out via permease(noH+)
   Nickel [cytosol] <=> Nickel [extracellular space]
   Genes: PVX_085155 or PVX_091650

81. Superoxide anion transport via diffusion(lysosome)
   Superoxide anion [cytosol] <=> Superoxide anion [lysosome]

82. Oxygen transport via diffusion (thylakoid)
   O2 [lysosome] <=> O2 [cytosol]

83. Lipid,flip-flop intracellular transport
   All-trans-Octaprenyl diphosphate [cytosol] <=> All-trans-Octaprenyl diphosphate [mitochondria]

84. L-serine transport,apicoplast
   L-Serine [cytosol] <=> L-Serine [chloroplast]

85. Dagpf204180tg
   Diacylglycerol(plasmodium,C20:4,C18:0) [cytosol] <=> Diacylglycerol(plasmodium,C20:4,C18:0) [golgi apparatus]

86. Dagpf204181tg
   Diacylglycerol(plasmodium,C20:4,C18:1) [cytosol] <=> Diacylglycerol(plasmodium,C20:4,C18:1) [golgi apparatus]

87. Dagpf204182tg
   Diacylglycerol(plasmodium,C20:4,C18:2) [cytosol] <=> Diacylglycerol(plasmodium,C20:4,C18:2) [golgi apparatus]

88. CYSTGLUex
   L-Cysteate [extracellular space] + L-Glutamate [cytosol] => L-Cysteate [cytosol] + L-Glutamate [extracellular space]
   Genes: PVX_114575 or PVX_084455 or PVX_100515 or PVX_003935 or PVX_080470 or PVX_092230

89. CYSTSERex
   L-Cysteate [extracellular space] + L-Serine [cytosol] => L-Cysteate [cytosol] + L-Serine [extracellular space]
   Genes: PVX_114575 or PVX_084455 or PVX_100515 or PVX_003935 or PVX_080470 or PVX_092230

90. SUCCtmt
   Succinate [mitochondria] <=> Succinate [cytosol]

91. Fatty acid transport via diffusion
   Lignoceric acid or tetracosanoicacid C24:0 [extracellular space] <=> Lignoceric acid or tetracosanoicacid C24:0 [cytosol]

92. Ceramide transport protein(plasmodium)
   N-(octadecanoyl)-sphing-4-enine [golgi apparatus] <=> N-(octadecanoyl)-sphing-4-enine [cytosol]

93. Ceramide transport protein(plasmodium)
   N-(tetracosanoyl)-sphing-4-enine [golgi apparatus] <=> N-(tetracosanoyl)-sphing-4-enine [cytosol]

94. Pcholpf160204tg
   Phosphatidyl choline(plasmodium,C16:0,C20:4) [cytosol] <=> Phosphatidyl choline(plasmodium,C16:0,C20:4) [golgi apparatus]

95. PEtransport
   Phosphatidyl ethanolamine(plasmodium,C16:0,C16:0) [endoplasmic reticulum] <=> Phosphatidyl ethanolamine(plasmodium,C16:0,C16:0) [cytosol]

96. PEtransport
   Phosphatidyl ethanolamine(plasmodium,C16:0,C18:1) [endoplasmic reticulum] <=> Phosphatidyl ethanolamine(plasmodium,C16:0,C18:1) [cytosol]

97. PEtransport
   Phosphatidyl ethanolamine(plasmodium,C16:0,C18:2) [endoplasmic reticulum] <=> Phosphatidyl ethanolamine(plasmodium,C16:0,C18:2) [cytosol]

98. PEtransport
   Phosphatidyl ethanolamine(plasmodium,C18:1,C18:1) [endoplasmic reticulum] <=> Phosphatidyl ethanolamine(plasmodium,C18:1,C18:1) [cytosol]

99. PEtransport
   Phosphatidyl ethanolamine(plasmodium,C18:1,C18:2) [endoplasmic reticulum] <=> Phosphatidyl ethanolamine(plasmodium,C18:1,C18:2) [cytosol]

100. PEtransport
   Phosphatidyl ethanolamine(plasmodium,C18:2,C18:2) [endoplasmic reticulum] <=> Phosphatidyl ethanolamine(plasmodium,C18:2,C18:2) [cytosol]

101. Dagpf160181r
   Diacylglycerol(plasmodium,C16:0,C18:1) [endoplasmic reticulum] <=> Diacylglycerol(plasmodium,C16:0,C18:1) [cytosol]

102. Dagpf160181tg
   Diacylglycerol(plasmodium,C16:0,C18:1) [cytosol] <=> Diacylglycerol(plasmodium,C16:0,C18:1) [golgi apparatus]

103. Dagpf160182r
   Diacylglycerol(plasmodium,C16:0,C18:2) [endoplasmic reticulum] <=> Diacylglycerol(plasmodium,C16:0,C18:2) [cytosol]

104. Dagpf160182tg
   Diacylglycerol(plasmodium,C16:0,C18:2) [cytosol] <=> Diacylglycerol(plasmodium,C16:0,C18:2) [golgi apparatus]

105. Hydrogen peroxide apicoplast transport via diffusion needed for activity of thioredoxins
   Hydrogen peroxide [cytosol] <=> Hydrogen peroxide [chloroplast]

106. 1-deoxy-D-xylulose5-phosphate apicoplast transport
   1-deoxy-D-xylulose 5-phosphate [cytosol] <=> 1-deoxy-D-xylulose 5-phosphate [chloroplast]

107. MNXR68734
   4-Hydroxy-benzyl alcohol [extracellular space] <=> 4-Hydroxy-benzyl alcohol [cytosol]

108. N-Acetyl-D-glucosamine transport(via diffusion)
   N-Acetyl-D-glucosamine [cytosol] <=> N-Acetyl-D-glucosamine [extracellular space]

109. Dagpf204204tg
   Diacylglycerol(plasmodium,C20:4,C20:4) [cytosol] <=> Diacylglycerol(plasmodium,C20:4,C20:4) [golgi apparatus]

110. Htl
   H+ [lysosome] <=> H+ [cytosol]

111. 10-Formyltetrahydrofolateapicoplast transport
   10-Formyltetrahydrofolate [cytosol] <=> 10-Formyltetrahydrofolate [chloroplast]

112. 4-Aminobenzoate transport via symport
   4-Aminobenzoate [extracellular space] + H+ [extracellular space] <=> 4-Aminobenzoate [cytosol] + H+ [cytosol]
   Genes: PVX_088920 or PVX_091455

113. 4-amino-5-hydroxymethyl-2-methylpyrimidine transport
   4-Amino-5-hydroxymethyl-2-methylpyrimidine [extracellular space] <=> 4-Amino-5-hydroxymethyl-2-methylpyrimidine [cytosol]

114. 5-Aminolevulinate apicoplast transport
   5-Amino-4-oxopentanoate [cytosol] <=> 5-Amino-4-oxopentanoate [chloroplast]

115. ADP transporter,apicoplast
   ADP [cytosol] <=> ADP [chloroplast]

116. Copper(Cu+2)transport via diffusion(extracelulartocytosol)
   Copper [extracellular space] <=> Copper [cytosol]
   Genes: PVX_118540 or PVX_085385

117. Copper export via ATPase, EC 3.6.3.4
   ATP [cytosol] + Copper [cytosol] + H2O [cytosol] => ADP [cytosol] + Copper [extracellular space] + H+ [cytosol] + Phosphate [cytosol]
   Genes: PVX_098690

Subsystem: Transport